microRNA: mmu-miR-3085-3p
Species: Mus musculus
Database: miRTarBase
Content: experimentally tested microRNA to target interactions; genes are those of the organism named

Weak evidence from HITS-CLIP, PMID 19536157 (2):
Ephb3, Fbxl16

Weak evidence from HITS-CLIP, PMID 21258322 (122):
- Adarb1 (adenosine deaminase, RNA-specific, B1)
- Mapkap1 (mitogen-activated protein kinase associated protein 1)
- Slc17a8 (solute carrier family 17 (sodium-dependent inorganic phosphate cotransporter), member 8)
- Zyg11b (zyg-ll family member B, cell cycle regulator)
- Gmip (Gem-interacting protein)
- Lypla1 (lysophospholipase 1)
- Zfp882 (zinc finger protein 882)
- Lrch3 (leucine-rich repeats and calponin homology (CH) domain containing 3)
- Abl2 (ABL proto-oncogene 2, non-receptor tyrosine kinase)
- Adam28 (a disintegrin and metallopeptidase domain 28)
- Veph1 (ventricular zone expressed PH domain-containing 1)
- Rp2 (retinitis pigmentosa 2 homolog)
- Gga2 (golgi associated, gamma adaptin ear containing, ARF binding protein 2)
- Ybx1 (Y box protein 1)
- Slc6a2 (solute carrier family 6 (neurotransmitter transporter, noradrenalin), member 2)
- Aco1 (aconitase 1)
- Alox12 (arachidonate 12-lipoxygenase)
- Comt (catechol-O-methyltransferase)
- Mpv17 (MpV17 mitochondrial inner membrane protein)
- Ifngr2 (interferon gamma receptor 2)
- Chic1 (cysteine-rich hydrophobic domain 1)
- B4galnt2 (beta-1,4-N-acetyl-galactosaminyl transferase 2)
- Ppp1r2 (protein phosphatase 1, regulatory inhibitor subunit 2)
- Prss43 (serine protease 43)
- Dlgap5 (DLG associated protein 5)
- Anapc16 (anaphase promoting complex subunit 16)
- Tmppe (transmembrane protein with metallophosphoesterase domain)
- Pkd2 (polycystin 2, transient receptor potential cation channel)
- Cd300a (CD300A molecule)
- Adcy6 (adenylate cyclase 6)
- Npy1r (neuropeptide Y receptor Y1)
- Lima1 (LIM domain and actin binding 1)
- Vps72 (vacuolar protein sorting 72)
- Wdfy1 (WD repeat and FYVE domain containing 1)
- Il11 (interleukin 11)
- Snx30 (sorting nexin family member 30)
- Pdk1 (pyruvate dehydrogenase kinase, isoenzyme 1)
- Tmem50a (transmembrane protein 50A)
- Lsm11 (U7 snRNP-specific Sm-like protein LSM11)
- Rpl7l1 (ribosomal protein L7-like 1)
- Ccdc78 (coiled-coil domain containing 78)
- Slc7a2 (solute carrier family 7 (cationic amino acid transporter, y+ system), member 2)
- Nav1 (neuron navigator 1)
- Zfp553 (zinc finger protein 553)
- Rad51d (RAD51 paralog D)
- Btaf1 (B-TFIID TATA-box binding protein associated factor 1)
- Polr3f (polymerase (RNA) III (DNA directed) polypeptide F)
- Elk1 (ETS transcription factor ELK1)
- Haus2 (HAUS augmin-like complex, subunit 2)
- Tmem278 (transmembrane protein 278)
- Miso1 (mitochondrial inner membrane subdomain organizer 1)
- AY074887 (cDNA sequence AY074887)
- Zfp26 (zinc finger protein 26)
- Nol10 (nucleolar protein 10)
- Zfyve27 (zinc finger, FYVE domain containing 27)
- Ift46 (intraflagellar transport 46)
- Gad2 (glutamic acid decarboxylase 2)
- Zfp617 (zinc finger protein 617)
- Aida (axin interactor, dorsalization associated)
- Sgpp2 (sphingosine-1-phosphate phosphatase 2)
- Asxl2 (ASXL transcriptional regulator 2)
- Afg3l1 (AFG3-like AAA ATPase 1)
- Gm5113 (predicted gene 5113)
- Gla (galactosidase, alpha)
- Hsbp1l1 (heat shock factor binding protein 1-like 1)
- Dhx8 (DEAH-box helicase 8)
- Taf1 (TATA-box binding protein associated factor 1)
- Camsap1 (calmodulin regulated spectrin-associated protein 1)
- 4930579G24Rik (RIKEN cDNA 4930579G24 gene)
- Cdh1 (cadherin 1)
- Pigv (phosphatidylinositol glycan anchor biosynthesis, class V)
- Ciapin1 (cytokine induced apoptosis inhibitor 1)
- Otud7b (OTU domain containing 7B)
- Polr1g (RNA polymerase I subunit G)
- Fktn (fukutin)
- Dph6 (diphthamine biosynthesis 6)
- Lrrc3 (leucine rich repeat containing 3)
- Eef2kmt (eukaryotic elongation factor 2 lysine methyltransferase)
- Zfp941 (zinc finger protein 941)
- Slx1b (structure-specific endonuclease subunit SLX1B)
- Klhl24 (kelch-like 24)
- Zfp959 (zinc finger protein 959)
- Tirap (toll-interleukin 1 receptor (TIR) domain-containing adaptor protein)
- Tstd3 (thiosulfate sulfurtransferase (rhodanese)-like domain containing 3)
- Mpp7 (membrane protein, palmitoylated 7 (MAGUK p55 subfamily member 7))
- Glt28d2 (glycosyltransferase 28 domain containing 2)
- Mettl2 (methyltransferase 2, methylcytidine)
- Ap5z1 (adaptor-related protein complex 5, zeta 1 subunit)
- Mylip (myosin regulatory light chain interacting protein)
- Rint1 (RAD50 interactor 1)
- Pus7 (pseudouridylate synthase 7)
- Ddx51 (DEAD box helicase 51)
- Zng1 (Zn regulated GTPase metalloprotein activator 1)
- Ogdh (oxoglutarate (alpha-ketoglutarate) dehydrogenase (lipoamide))
- Ybey (ybeY metallopeptidase)
- Pdxdc1 (pyridoxal-dependent decarboxylase domain containing 1)
- Tecpr2 (tectonin beta-propeller repeat containing 2)
- Smyd4 (SET and MYND domain containing 4)
- Camk4 (calcium/calmodulin-dependent protein kinase IV)
- Krr1 (KRR1 small subunit processome component)
- Lgr5 (leucine rich repeat containing G protein coupled receptor 5)
- Inip (INTS3 and NABP interacting protein)
- Magt1 (magnesium transporter 1)
- Cntn2 (contactin 2)
- Cks1brt (CDC28 protein kinase 1b, retrogene)
- Pogk (pogo transposable element with KRAB domain)
- Cdk7 (cyclin dependent kinase 7)
- Borcs7 (BLOC-1 related complex subunit 7)
- Ube2c (ubiquitin-conjugating enzyme E2C)
- Rhag (Rh associated glycoprotein)
- Erich5 (glutamate rich 5)
- Abhd15 (abhydrolase domain containing 15)
- Lrrc14b (leucine rich repeat containing 14B)
- Ttbk2 (tau tubulin kinase 2)
- Igsf6 (immunoglobulin superfamily, member 6)
- Mrpl19 (mitochondrial ribosomal protein L19)
- Timm17b (translocase of inner mitochondrial membrane 17b)
- Diaph2 (diaphanous related formin 2)
- Dnal1 (dynein, axonemal, light chain 1)
- Gemin8 (gem nuclear organelle associated protein 8)
- Bckdk (branched chain ketoacid dehydrogenase kinase)
- Zfp933 (zinc finger protein 933)

Weak evidence from HITS-CLIP, PMID 23142080 (2):
Ago1 Apbb2

Weak evidence from HITS-CLIP, PMID 23597149 (2):
Axl, Csf2ra

Weak evidence from HITS-CLIP, PMID 25083871 (63):
- Speer4b (spermatogenesis associated glutamate (E)-rich protein 4B)
- Mprip (myosin phosphatase Rho interacting protein)
- Ptpn7 (protein tyrosine phosphatase, non-receptor type 7)
- Gprc5c (G protein-coupled receptor, family C, group 5, member C)
- Sppl2a (signal peptide peptidase like 2A)
- Cpox (coproporphyrinogen oxidase)
- Il5ra (interleukin 5 receptor, alpha)
- Ndufaf7 (NADH:ubiquinone oxidoreductase complex assembly factor 7)
- Agtrap (angiotensin II, type I receptor-associated protein)
- Cxcl11 (chemokine (C-X-C motif) ligand 11)
- Tet1 (tet methylcytosine dioxygenase 1)
- Psmd9 (proteasome (prosome, macropain) 26S subunit, non-ATPase, 9)
- Tns4 (tensin 4)
- Tmod1 (tropomodulin 1)
- 5730455P16Rik (RIKEN cDNA 5730455P16 gene)
- Elf1 (E74 like ETS transcription factor 1)
- Dcp2 (decapping mRNA 2)
- Polr1e (polymerase (RNA) I polypeptide E)
- Mau2 (MAU2 sister chromatid cohesion factor)
- Ndor1 (NADPH dependent diflavin oxidoreductase 1)
- Xcr1 (chemokine (C motif) receptor 1)
- Ca5b (carbonic anhydrase 5B)
- Stxbp4 (syntaxin binding protein 4)
- Abcd4 (ATP-binding cassette, sub-family D member 4)
- Slc23a1 (solute carrier family 23 (nucleobase transporters), member 1)
- Fxn (frataxin)
- Adsl (adenylosuccinate lyase)
- Tprkb (Tp53rk binding protein)
- Slc10a1 (solute carrier family 10 (sodium/bile acid cotransporter family), member 1)
- Sass6 (SAS-6 centriolar assembly protein)
- Rft1 (RFT1 homolog)
- Rmi2 (RecQ mediated genome instability 2)
- Ftsj1 (FtsJ RNA 2'-O-methyltransferase 1)
- Nwd1 (NACHT and WD repeat domain containing 1)
- Iws1 (IWS1, SUPT6 interacting protein)
- Fsd1l (fibronectin type III and SPRY domain containing 1-like)
- Zdhhc20 (zinc finger, DHHC domain containing 20)
- Creb1 (cAMP responsive element binding protein 1)
- Glrx2 (glutaredoxin 2)
- Erich1 (glutamate rich 1)
- Psmb11 (proteasome (prosome, macropain) subunit, beta type, 11)
- Taf1a (TATA-box binding protein associated factor, RNA polymerase I, A)
- Tcea1 (transcription elongation factor A (SII) 1)
- Hyal1 (hyaluronoglucosaminidase 1)
- Bambi (BMP and activin membrane-bound inhibitor)
- Fbxo22 (F-box protein 22)
- Ca5a (carbonic anhydrase 5A)
- Kctd14 (potassium channel tetramerisation domain containing 14)
- Epg5 (ectopic P-granules 5 autophagy tethering factor)
- Med16 (mediator complex subunit 16)
- Csf3r (colony stimulating factor 3 receptor)
- 4930563E22Rik (RIKEN cDNA 4930563E22 gene)
- F10 (coagulation factor X)
- Mob4 (MOB family member 4, phocein)
- Spc24 (SPC24, NDC80 kinetochore complex component, homolog (S. cerevisiae))
- Mob3c (MOB kinase activator 3C)
- Ppp4r2 (protein phosphatase 4, regulatory subunit 2)
- 2510002D24Rik (RIKEN cDNA 2510002D24 gene)
- Map3k7 (mitogen-activated protein kinase kinase kinase 7)
- Nras (Nras proto-oncogene, GTPase)
- Uvssa (UV stimulated scaffold protein A)
- Ccdc167 (coiled-coil domain containing 167)
- Tmed5 (transmembrane p24 trafficking protein 5)
